Regulatory Mechanism of 2-Acetyl-1-Pyrroline Biosynthesis in Fragrant Rice (Oryza sativa L.) Under Different Soil Moisture Contents
The Regulatory Mechanism of 2-Acetyl-1-Pyrroline Biosynthesis in Fragrant Rice (Oryza sativa L.) Under Different Soil Moisture Contents. Haowen Luo, et al. Front Plant Sci. 2021;12:772728. PMC8660968, F1

The schematic representation of the potential pathway of 2-AP biosynthesis in fragrant rice. GABA, γ-aminobutyric acid; P5CS, 1-pyrroline-5-carboxylate synthetase; PDH, proline dehydrogenase; OAT, ornithine transaminase; BADH, betaine aldehyde dehydrogenase; DAO, diamine oxidase; P5C, pyrroline-5-carboxylic acid.

Possible Homo sapiens genes, matched automatically to the figure's text: DAO, OAT, PRODH
